# 2,3-diacyl-sn-glycerol

SwissLipids class SLM:000000512.
Abbreviation: 2,3-sn-DAG
Parent class: 1,2-diacylglycerol
Formula: C5H6O5R2
SMILES: OC[C@H](COC([*])=O)OC([*])=O
ChEBI: CHEBI:75524
Lipid structures in the class: 2604
PMIDs: 23066022